Rb:E2F1 (Rb:E2F1 [nucleoplasm])
Signalling relations curated in SPIKE. Organism: Homo sapiens.
Generated from Reactome Rb_E2F1__nucleoplasm_1. Matched to Reactome DP-1:E2F1 complex [nucleoplasm] MOLECULAR CELL BIOLOGY (2004) 5 805

Complex with members: E2F1, TFDP1, RB1
Upstream: CycD-Cdk4 activates (+) Rb:E2F1 by phosphorylation, acting on RB1 [Hipfner 2004, PMID 15459661]